Organism: Mus musculus
Source: UbiBrowser, known E3 ligase substrates

Substrates (1):
- Cry1 (cryptochrome circadian regulator 1): PMID 32246987

E3 family: RING
E3 ubiquitin ligase: Ddb1 (damage specific DNA binding protein 1)
